Left side:
- 4-methylumbelliferone beta-D-glucuronate [4-methylumbelliferone β-D-glucuronide(1−)] (inside): CHEBI:144582; formula C16H15O9, charge -1; SMILES Cc1cc(=O)oc2cc(O[C@@H]3O[C@H](C(=O)[O-])[C@@H](O)[C@H](O)[C@H]3O)ccc12
- ATP [ATP(4−)]: CHEBI:30616; formula C10H12N5O13P3, charge -4; SMILES Nc1ncnc2c1ncn2[C@@H]1O[C@H](COP(=O)([O-])OP(=O)([O-])OP(=O)([O-])[O-])[C@@H](O)[C@H]1O
- H2O [water]: CHEBI:15377; formula H2O, charge 0; SMILES O
Right side:
- 4-methylumbelliferone beta-D-glucuronate [4-methylumbelliferone β-D-glucuronide(1−)] (outside): CHEBI:144582; formula C16H15O9, charge -1; SMILES Cc1cc(=O)oc2cc(O[C@@H]3O[C@H](C(=O)[O-])[C@@H](O)[C@H](O)[C@H]3O)ccc12
- ADP [ADP(3−)]: CHEBI:456216; formula C10H12N5O10P2, charge -3; SMILES Nc1ncnc2c1ncn2[C@@H]1O[C@H](COP(=O)([O-])OP(=O)([O-])[O-])[C@@H](O)[C@H]1O
- phosphate [hydrogenphosphate]: CHEBI:43474; formula HO4P, charge -2; SMILES O=P([O-])([O-])O
- H(+) [hydron]: CHEBI:15378; formula H, charge 1; SMILES [H+]
Reaction SMILES (left to right): CC1=CC(=O)OC2=C1C=CC(O[C@@H]1O[C@H](C(=O)[O-])[C@@H](O)[C@H](O)[C@H]1O)=C2.NC1=NC=NC2=C1N=CN2[C@@H]1O[C@H](COP(=O)([O-])OP(=O)([O-])OP(=O)([O-])[O-])[C@@H](O)[C@H]1O.[H]O[H]>>CC1=CC(=O)OC2=C1C=CC(O[C@@H]1O[C@H](C(=O)[O-])[C@@H](O)[C@H](O)[C@H]1O)=C2.NC1=NC=NC2=C1N=CN2[C@@H]1O[C@H](COP(=O)([O-])OP(=O)([O-])[O-])[C@@H](O)[C@H]1O.O=P([O-])([O-])O.[H+]
Status: approved, transport across a membrane, chemically balanced.

Enzymes curated in Swiss-Prot (6 proteins, 6 organisms):
- Homo sapiens (Human): ABCG2, Broad substrate specificity ATP-binding cassette transporter ABCG2 (Q9UNQ0; physiological direction left-to-right; experimental; PMID:12682043)
- Bos taurus (Bovine): ABCG2, Broad substrate specificity ATP-binding cassette transporter ABCG2 (Q4GZT4; physiological direction left-to-right; by similarity)
- Macaca mulatta (Rhesus macaque): ABCG2, Broad substrate specificity ATP-binding cassette transporter ABCG2 (Q5MB13; physiological direction left-to-right; by similarity)
- Mus musculus (Mouse): Abcg2, Broad substrate specificity ATP-binding cassette transporter ABCG2 (Q7TMS5; physiological direction left-to-right; by similarity)
- Rattus norvegicus (Rat): Abcg2, Broad substrate specificity ATP-binding cassette transporter ABCG2 (Q80W57; physiological direction left-to-right; by similarity)
- Sus scrofa (Pig): ABCG2, Broad substrate specificity ATP-binding cassette transporter ABCG2 (Q8MIB3; physiological direction left-to-right; by similarity)

Literature: PMID:12682043

These participants make up RHEA:61372: 4-methylumbelliferone beta-D-glucuronate(in) + ATP + H2O = 4-methylumbelliferone beta-D-glucuronate(out) + ADP + phosphate + H(+)
